Pathway figure: An Incomplete TCA Cycle Increases Survival of Salmonella Typhimurium during Infection of Resting and Activated Murine Macrophages
Paper: An Incomplete TCA Cycle Increases Survival of Salmonella Typhimurium during Infection of Resting and Activated Murine Macrophages. Steven D. Bowden, et al. PLoS One. 2010;5(11):e13871. PMC2975626, Figure 1

Caption: Deleted genes are shown in bold.
